Comparison of changes in the eye among normal, non-proliferative diabetic retinopathy (NPDR), and proliferative diabetic retinopathy (PDR), and the signaling pathways of DNA methylation alterations associated with DR development
Traversing the epigenetic landscape: DNA methylation from retina to brain in development and disease. Chunxiu Xu, et al. Front Cell Neurosci. 2024;18(NA). PMC11637887, F3

Comparison of changes in the eye among normal, non-proliferative diabetic retinopathy (NPDR), and proliferative diabetic retinopathy (PDR), and the signaling pathways of DNA methylation alterations associated with DR development. (A) Schematic diagram illustrating changes in the eye under normal, NPDR, and PDR conditions. Normal eye: The retinal vascular network is well-organized and intact, with no signs of abnormal proliferation or damage. The vascular barrier is fully functional. NPDR eye: Shows microvascular abnormalities, including tortuosity, dilation, and microaneurysms. The vascular barrier is compromised, potentially accompanied by mild edema or exudates. PDR eye: Displays significant retinal damage with severe compromise of the vascular barrier, resulting in extensive exudation and hemorrhage. Notable features include extensive neovascularization. BM: basement membrane. (B) Mechanisms of DNA methylation changes and cellular function alterations in a hyperglycemic environment. High Glucose induces oxidative stress and epigenetically modulates the expression of TET2 and DNMT1. Elevated TET2 levels decrease methylation of the matrix metalloproteinase-9 (MMP-9) and Ras-related C3 botulinum toxin substrate 1 (Rac1) promoters, enhancing their expression and disrupting mitochondrial homeostasis and signaling pathways. Concurrently, increased DNMT1 activity leads to hypermethylation of the Timp1 and proliferator-activated receptor alpha (PPARα) promoters, suppressing their expression. These changes result in increased MMP-9 activity, compromised antioxidant defenses, and elevated apoptosis. Additionally, high Glucose levels correlate with increased methylation in the mitochondrial D-loop and base mismatches, impairing mitochondrial biogenesis and function, thereby affecting cellular energy metabolism and survival

Possible Homo sapiens genes, matched automatically to the figure's text: TET2, DNMT1, RAC1, PPARA, TIMP1
